Subunit: PPP2R1A
Organism: Homo sapiens

Complexes listed under this subunit:
PPP2R1A x2 [PDB; PDB:1b3u]
PPP2R1A x4, STRN3 x4 [PDB; PDB:6iur]
PPP2R1A, PPP2CA, PTPA [PDB; PDB:4lac]
PPP2R1A, PPP2CA, PPME1 [PDB; PDB:3c5w]
PPP2R1A, PPP2CA, PABIR1 [PDB; PDB:8twi]
PPP2R1A, PPP2CA, PPP2R5A [PDB; PDB:6nts]
PPP2R1A, PPP2R2A, PPP2CA, IER5 [PDB; PDB:8uo5]
RBL1, PPP2R1A, PPP2R2A, PPP2CA [PDB; PDB:9c6b]
PP2Ca_R1A_Bd: PPP2R1A, PPP2CA, PPP2R2B [SIGNOR]
PPP2R1A, PPP2CA, PPP2R5C, PPME1 [PDB; PDB:7soy]
PPP2R1A, ARPP19, PPP2R2A, PPP2CA [PDB; PDB:8ttb]
PPP2R1A x2, PPP2CA x2, PPP2R5E x2 [PDB; PDB:8uwb]
PPP2R1A x2, PPP2CA x2, CDC6 x2 [PDB; PDB:4i5l, PDB:4i5n]
PPP2R1A, PPP2R2A, PPP2CA, EYA3 [PDB; PDB:9c7t, PDB:9n0y]
PPP2R1A, PPP2R2A, PPP2CA, PABIR1 [PDB; PDB:8so0, PDB:8twe]
PPP2R1A-PPP2R3B complex: PPP2R1A, PPP2R3B [CORUM; PMID 25007185]
RFC2-RIalpha complex: PPP2R1A, RFC2 [CORUM, Compleat; PMID 15655353]
RFC2-RIalpha complex: PPP2R1A, RFC4 [CORUM, Compleat; PMID 15655353]
PP2A A/C-SG2NA complex: PPP2R1A, PPP2CA, STRN3 [CORUM; PMID 10681496]
PP2A A/C-striatin complex: STRN, PPP2R1A, PPP2CA [CORUM; PMID 10681496]
PP2Ca_R1A_Bd: PPP2R1A, PPP2CA, PPP2R5D [PDB, SIGNOR; PDB:8u89, PDB:8u1x]
PP2A-NR3A complex: PPP2R1A, PPP2R2A, PPP2CA, GRIN3A [CORUM; PMID 11588171]
PPP2R1A x2, PPP2CA x2, PPP2R5C x2 [PDB; PDB:2nyl, PDB:9mip, PDB:2npp, PDB:2nym]
PP2CA_R1A_R2A: PPP2R1A x2, PPP2R2A x2, PPP2CA x2 [PDB, SIGNOR; PDB:3dw8, PDB:9n0z]
PPP2CA-PPP2R1A-PPP2R3A complex: PPP2R1A, PPP2CA, PPP2R3A [CORUM, Compleat; PMID 12506124]
RAF1-PPP2-PIN1 complex: RAF1, PPP2R1A, PPP2CB, PPP2R2A, PIN1 [CORUM, Compleat; PMID 15664191]
PPP2R1A, PPP2CA, INTS11, INTS5, INTS8, INTS1, INTS4, INTS2, INTS9, INTS7, INTS6 [PDB; PDB:7cun]
PPP2R1A, PPP2R1B, PPP2CB, PPP2CA, PPP2R5C, PPP2R5D, PPP2R5A, PPP2R5B, PPP2R5E, SGO1 [KEGG-MEDICUS]
PPP2R1A, SEM1, PPP2CA, INTS11, INTS5, INTS8, INTS1, INTS4, INTS2, INTS9, INTS7, INTS6 [PDB; PDB:8yjb]
PPP2R1A-PPP2R1B-PPP2CA-PPME1-EIF4A1 complex: PPP2R1A, PPP2R1B, EIF4A1, PPP2CA, PPME1 [CORUM, Compleat; PMID 15761952]
STRIPAK complex, STRIP2-STRN variant: STRN x4, PPP2R1A, PPP2CA, STRIP2, MOB4 [ComplexPortal; PMID 14755292, 33633399]
STRIPAK complex, STRIP1-STRN variant: STRN x4, PPP2R1A, PPP2CA, STRIP1, MOB4 [ComplexPortal; PMID 14755292, 33633399]
STRIPAK complex, STRIP2-STRN4 variant: PPP2R1A, PPP2CA, STRN4 x4, STRIP2, MOB4 [ComplexPortal; PMID 14755292, 33633399]
STRIPAK complex, STRIP2-STRN3 variant: PPP2R1A, PPP2CA, STRN3 x4, STRIP2, MOB4 [ComplexPortal; PMID 14755292, 33633399]
STRIPAK complex, STRIP1-STRN4 variant: PPP2R1A, PPP2CA, STRIP1, STRN4 x4, MOB4 [ComplexPortal; PMID 14755292, 33633399]
PPP2CA-PPP2R1A complex: PPP2R1A, PPP2CA [CORUM, Compleat, PDB, hu.MAP2; PMID 12370081; PDB:3k7v, PDB:2ie3, PDB:3k7w, PDB:2ie4]
PPP2R1A, PPP2CA, INTS11, INTS5, INTS8, INTS1, INTS4, INTS15, INTS14, INTS2, INTS9, INTS7, INTS13, INTS10, INTS6 [PDB; PDB:8rc4]
Ksr1-PP2A core enzyme complex (Ppp2r1a, Ppp2ca), untreated: PPP2R1A, PPP2R1B, PPP2CB, PPP2CA, KSR2, KSR1 [Compleat; PMID 12932319]
Raf1-PP2A core enzyme complex (Ppp2r1a, Ppp2ca), untreated: RAF1, ARAF, BRAF, PPP2R1A, PPP2R1B, PPP2CB, PPP2CA [Compleat; PMID 12932319]
protein phosphatase type 2A complex (Cdc55p): PPP2R1A, PPP2R1B, PPP2CB, PPP2R2A, PPP2CA, PPP2R2B, PPP2R2D, PPP2R2C [Compleat; PMID 10329624]
STRIPAK complex, STRIP1-STRN3 variant: PPP2R1A, PPP2CA, STRN3 x4, STRIP1, MOB4 [ComplexPortal, PDB; PMID 14755292, 33633399; PDB:7K36, PDB:7k36]
HT_SC_Cluster51: PPP2R1A, PPP2R1B, PPP2CB, PPP2R2A, PPP2CA, PPP2R2B, PPP2R5C, PPP2R5D, PPP2R5A, PPP2R5B, PPP2R5E, PPP2R2D, SRRM1, PPP2R2C [Compleat]
Ksr1-PP2A holoenzyme complex (Ppp2r1a, Ppp2r2b, Ppp2ca), PDGF stimulated: PPP2R1A, PPP2R1B, PPP2CB, PPP2CA, PPP2R2B, KSR2, KSR1 [Compleat; PMID 12932319]
Raf1-PP2A holoenzyme complex (Ppp2r1a, Ppp2r2b, Ppp2ca), PDGF stimulated: RAF1, ARAF, BRAF, PPP2R1A, PPP2R1B, PPP2CB, PPP2CA, PPP2R2B [Compleat; PMID 12932319]
protein phosphatase type 2A complex (Rts1p): PPP2R1A, PPP2R1B, PPP2CB, PPP2CA, PPP2R5C, PPP2R5D, PPP2R5A, PPP2R5B, PPP2R5E [Compleat, KEGG-MEDICUS; PMID 17550305]
Integrator-PP2A complex: PPP2R1A, PPP2CA, INTS11, INTS3, INTS5, INTS8, INTS1, INTS12, INTS4, INTS15, INTS14, INTS2, INTS9, INTS7, INTS13, INTS10, INTS6 [ComplexPortal; PMID 39592860, 33548203, 14755292, 32697989, 32647223, 38570683, 33243860; PDB:6SN1, PDB:5V8W, PDB:7BFP, PDB:7BFQ, PDB:8RC4]
protein phosphatase type 2A complex: STRN, PPP2R1A, PPP2CB, PPP2R2A, PPP2CA, CYCS, PPP2R2B, PPP2R3A, STRN3, PPP2R5C, PPP2R5D, PPP2R5A, PPP2R5B, PTPA, PPP2R5E, PPP2R2D, STRN4, PPP2R2C, PPP2R3B [Compleat; PMID 10318862, 10945473, 17174897, 8206937, 1849734, 17245430, 11007961, 18782753, 8703017, 17055435]